Kcmf1 (MGI:MGI:1921537)
Organism: Mus musculus
Type: Gene Ontology causal activity model

Annotated activities:
- Kcmf1 acts causally upstream of or within protein ubiquitination [sequence orthology: GO_REF:0000008]
- Kcmf1 has ubiquitin protein ligase activity [sequence orthology: GO_REF:0000008]